GIPA (cpd25656) in ModelSEED biochemistry

formula C8H16N2O3, charge 0, mass 188.0; SMILES CC(C)NC(=O)CC[C@H]([NH3+])C(=O)[O-]; InChIKey CABXGBMKSVRWOG-LURJTMIESA-N

Synonyms: (2S)-2-azaniumyl-5-oxo-5-[(propan-2-yl)amino]pentanoate; N(5)-isopropyl-L-glutamine zwitterion; gamma-L-glutamyl-isopropylamide; gamma-glutamyl-isopropylamide

MetaCyc CPD-9372; ChEBI 85420

Formed in:
- ATP + L-Glutamate + 2-Propanamine <=> ADP + Phosphate + H+ + GIPA (rxn25245)
Consumed in:
- O2 + H+ + GIPA + NADH-P-OR-NOP <=> H2O + GALO + NAD-P-OR-NOP (rxn25246)
- NADPH + O2 + H+ + GIPA => H2O + NADP + GALO (rxn37378)
- NADH + O2 + H+ + GIPA => H2O + NAD + GALO (rxn37379)